S-tetradecanoyl-coenzyme A
Homo sapiens, Comparative Toxicogenomics Database, MeSH C040349

S-tetradecanoyl-coenzyme A binds to protein:
- DBI (PMID 17044054)

Interactions in context:
- S-tetradecanoyl-coenzyme A binds to and results in decreased activity of GSTA1 protein (PMID 10542059)
- S-tetradecanoyl-coenzyme A binds to and results in increased activity of PPARA protein (PMID 11139385)
